[(1->3)-alpha-D-glucosyl](n) (cpd43336) in ModelSEED biochemistry

Consumed in:
- Phosphate + [(1->3)-alpha-D-glucosyl](n) <=> beta-D-Glucose 1-phosphate + [(1->3)-alpha-D-glucosyl](n-1) (rxn48747)
- UDP-glucose + [(1->3)-alpha-D-glucosyl](n) <=> UDP + H+ + [(1->3)-alpha-D-glucosyl](n+1) (rxn49300)
- Sucrose + [(1->3)-alpha-D-glucosyl](n) <=> D-Fructose + [(1->3)-alpha-D-glucosyl](n+1) (rxn54609)